NFkB and MAPK activation mediated by TRAF6 upon TLR7 or TLR21 stimulation

Organism: Gallus gallus
Source: Reactome R-GGA-573298

Expression of chicken TLR21 in HEK293 was shown to upregulate NF-kB activation in response to synthetic CpG DNA (Keestra et al 2010). PKC, MEK1/2, p38MAPK and NF-kB signaling pathways were also reported to mediate nitric oxide production by avian HD11 macrophage cells in response to CpG DNA. (He H and Kogut MH 2003).
Evidence (PubMed): 12873704, 20498358

Part of: MyD88-dependent cascade initiated on endosome membrane
Sub-pathways:
- MAPK activation in TLR cascade
- TAK1 activates NFkB by phosphorylation and activation of IKKs complex

Steps in order:

Reaction 1: TRAF6 binds to p-IRAK2 complexed with activated TLR7 or TLR21
Inputs: 2 TRAF6 [cytosol] + p-IRAK2 : p-IRAK4 : MyD88: activated TLR7 or 21 [endosome membrane]
Outputs: TRAF6 bound to activated TLR7 or 21 [endosome membrane]
There is little experimental data about mammalian IRAK2 mediated signaling. It is possible that phosphorylated IRAK2, like IRAK1, dissociates from upstream adapters such as MyD88 but leaves its interaction with the downstream adapter TRAF6 unaffected. Furthermore Keating et al. [2007] showed that IRAK2 can promote TRAF6 ubiquitination. Other studies [Wan et al 2009] detected IRAK2-TRAF6 interaction upon LPS stimulation.
In this reaction we assume that chicken IRAK2 behaves like its mammalian homolog IRAK2.
Where:
  p-IRAK2 : p-IRAK4 : MyD88: activated TLR7 or 21 = complex of activated TLR7/or TLR21: MyD88 : p-IRAK4 complex, 2 phosphorylated IRAK2 (RCJMB04_29d24)
  activated TLR7/or TLR21: MyD88 : p-IRAK4 complex = complex of activated TLR7/ or TLR21 : MyD88 complex, 2 activated IRAK4 (RCJMB04_17b10)
  activated TLR7/ or TLR21 : MyD88 complex = complex of 2 MyD88, activated TLR7 or 21 bound to ligand
  activated TLR7 or 21 bound to ligand = any of TLR21 bound to unmethylated CpG DNA, chicken TLR7 homodimer bound to recognized ligands
  TLR21 bound to unmethylated CpG DNA = complex of Unmethylated CpG DNA, TLR21 homodimer
  TLR21 homodimer = complex of 2 TLR21 (RCJMB04_21a21)
  chicken TLR7 homodimer bound to recognized ligands = complex of TLR7 homodimer, Ligands recognized by chicken TLR7
  TLR7 homodimer = complex of 2 chicken TLR7 (RCJMB04_19d10)
  Ligands recognized by chicken TLR7 = any of Imidazoquinoline compounds, ssRNA
  Imidazoquinoline compounds = any of R-848, IMIQ
  R-848 = resiquimod
  IMIQ = imiquimod
  activated IRAK4 (RCJMB04_17b10): with O-phospho-L-serine, O-phospho-L-threonine
  phosphorylated IRAK2 (RCJMB04_29d24): with 2 x phosphorylated residue
  TRAF6 bound to activated TLR7 or 21 = complex of 2 TRAF6, p-IRAK2 : p-IRAK4 : MyD88: activated TLR7 or 21
Evidence (PubMed): 17878161, 19224918, 14625308, 18070982
Follows, from another pathway: viral dsRNA : TRL3 recruits TICAM1 (in TLR3 cascade)
Next: step 2

Reaction 2: p-IRAK2- TRAF6 dissociates from the activated TRL7 or 21
Inputs: TRAF6 bound to activated TLR7 or 21
Outputs: activated TLR7/or TLR21: MyD88 : p-IRAK4 complex + 2 TRAF6:p-IRAK2
Takes place in: endosome membrane
There is little experimental data about mammalian IRAK2 mediated signaling. It is possible that phosphorylated IRAK2, like IRAK1, dissociates from upstream adapters such as MyD88 but leaves its interaction with the downstream adapter TRAF6 unaffected. Furthermore Keating et al. [2007] showed that IRAK2 can promote TRAF6 ubiquitination. Other studies [Wan et al 2009] detected IRAK2-TRAF6 interaction upon LPS stimulation.
In this reaction we assume that chicken IRAK2 behaves like its mammalian homolog IRAK2.
Where:
  TRAF6:p-IRAK2 = complex of TRAF6, phosphorylated IRAK2 (RCJMB04_29d24)
Evidence (PubMed): 17878161, 19224918, 14625308
Next: step 3
Leads on, in another pathway, to: activated IKKs phosphorylates IkB alpha causing the NFkB complex to dissociate from the phospho-IkB (in TAK1 activates NFkB by phosphorylation and activation of IKKs complex)

Reaction 3: TRAF6 binding to IRAK2 stimulates its oligomerizartion upon TLR7 or TLR21 stimulation
Inputs: 2 TRAF6 + TRAF6:p-IRAK2
Outputs: oligo TRAF6 : p-IRAK2
Takes place in: endosome membrane
There is little experimental data about mammalian IRAK2 mediated signaling. It is possible that phosphorylated IRAK2, like IRAK1, dissociates from upstream adapters such as MyD88 but leaves its interaction with the downstream adapter TRAF6 unaffected. Furthermore Keating et al. [2007] showed that IRAK2 can promote TRAF6 ubiquitination. Other studies [Wan et al 2009] detected IRAK2-TRAF6 interaction upon LPS stimulation.
In this reaction we assume that chicken IRAK2 behaves like its mammalian homolog IRAK2.
Where:
  oligo TRAF6 : p-IRAK2 = complex of 3 TRAF6, phosphorylated IRAK2 (RCJMB04_29d24)
Evidence (PubMed): 17878161, 19224918, 14625308, 18070982
Next: step 4

Reaction 4: Autoubiquitination of oligoTRAF6 bound to p-IRAK2
Inputs: oligo TRAF6 : p-IRAK2 [endosome membrane] + 8 Ubiquitin [cytosol]
Outputs: oligo pUb-TRAF6 : p-IRAK2 [endosome membrane]
Catalysed by: oligo TRAF6 : p-IRAK2 [endosome membrane], ubiquitin-protein transferase activity (active unit: TRAF6) (EC 6.3.2.19)
TRAF6 possesses ubiquitin ligase activity and undergoes K-63-linked auto-ubiquitination after its oligomerization. In the first step, ubiquitin is activated by an E1 ubiquitin activating enzyme. The activated ubiquitin is transferred to a E2 conjugating enzyme (a heterodimer of proteins Ubc13 and Uev1A) forming the E2-Ub thioester. Finally, in the presence of ubiquitin-protein ligase E3 (TRAF6, a RING-domain E3), ubiquitin is attached to the target protein (TRAF6 on residue Lysine 124) through an isopeptide bond between the C-terminus of ubiquitin and the epsilon-amino group of a lysine residue in the target protein. In contrast to K-48-linked ubiquitination that leads to the proteosomal degradation of the target protein, K-63-linked polyubiquitin chains act as a scaffold to assemble protein kinase complexes and mediate their activation through proteosome-independent mechanisms. This K63 polyubiquitinated TRAF6 activates the TAK1 kinase complex.
Where:
  Ubiquitin = any of ubiquitin (RPS27A), ubiquitin (UBA52), ubiquitin (UBB 1), ubiquitin (UBB 2), ubiquitin (UBB 3), ubiquitin (UBB 4)
  oligo pUb-TRAF6 : p-IRAK2 = complex of p-IRAK2 : p-IRAK4 : MyD88: activated TLR7 or 21, 3 pUb_TRAF6
  pUb_TRAF6 = complex of TRAF6, K63_polyubiquitin chain
Evidence (PubMed): 17135271
Next: step 6, step 5

Reaction 5: Activated TRAF6 synthesizes free K63 linked pUb chains
Inputs: 3 Ubiquitin
Outputs: free K63_polyubiquitin chain
Takes place in: cytosol
Catalysed by: oligo pUb-TRAF6 : p-IRAK2 [endosome membrane], ubiquitin-ubiquitin ligase activity (active unit: pUb_TRAF6)
TRAF6 generates unanchored Lys63-linked polyubiquitin chains that bind to the regulatory subunits of the TAK1 (TAB2 or TAB3), leading to the activation of TAK1[Xia et al. 2009].
Evidence (PubMed): 19675569, 17496917
Next: step 6

Reaction 6: Activated TRAF6 recruits TAK1 kinase complex upon TLR7 or TLR21 stimulation
Inputs: 2 free K63_polyubiquitin chain [cytosol] + oligo pUb-TRAF6 : p-IRAK2 [endosome membrane] + 2 TAK1 : TAB1 : TAB2/TAB3 complex [cytosol]
Outputs: p-IRAK2:oligo pUb TRAF6 : TAK1 :TAB1 : TAB2/TAB3 : free K63 pUb chains [endosome membrane]
Polyubiquitinated TRAF6 activates TAK1 by binding to the ubiquitin receptor TAB2 (also known as MAP3K7IP2). This binding leads to autophosphorylation and activation of TAK1.
Where:
  TAK1 : TAB1 : TAB2/TAB3 complex = complex of TAK1 (MAP3K7), chicken TAB2/TAB3, TAB1 (RCJMB04_15c17)
  chicken TAB2/TAB3 = any of TAB2 (ENSGALP00000020155), TAB3 (MAP3K7IP3)
  p-IRAK2:oligo pUb TRAF6 : TAK1 :TAB1 : TAB2/TAB3 : free K63 pUb chains = complex of 2 free K63_polyubiquitin chain, oligo pUb-TRAF6 : p-IRAK2, 2 TAK1 : TAB1 : TAB2/TAB3 complex
Evidence (PubMed): 19675569, 17496917
Next: step 7

Reaction 7: Activation of recruited TAK1 within the complex p-IRAK2: pUb-TRAF6:TAB2/TAB3:TAB1:TAK1 upon TLR7 or 21 stimulation
Inputs: 4 ATP [cytosol] + p-IRAK2:oligo pUb TRAF6 : TAK1 :TAB1 : TAB2/TAB3 : free K63 pUb chains [endosome membrane]
Outputs: 4 ADP [cytosol] + p-IRAK2: pUb_oligo TRAF6 : phospho TAK1 :TAB1 : TAB2/TAB3 : K63linked free pUb chain [endosome membrane]
Catalysed by: p-IRAK2:oligo pUb TRAF6 : TAK1 :TAB1 : TAB2/TAB3 : free K63 pUb chains [endosome membrane], protein serine/threonine kinase activity (active unit: TAK1 (MAP3K7)) (EC 2.7.11.-)
Polyubiquitinated TRAF6 activates TAK1 by binding to the ubiquitin receptor TAB2 (also known as MAP3K7IP2). This binding leads to autophosphorylation and activation of TAK1.
Chicken TAK1 complex proteins TAK1, TAB1, TAB2 and TAB3, confirmed by transcript evidence, show 89%, 88% , 87%, 85% amino acid identity with their human counterparts respectively.
Embryonic fibroblasts and B cells derived from TAK1-deficient mice show reduced NF-kappaB, JNK and p38 activation in response to various TLR ligands. Furthermore, ERK1 and ERK2 activation was also reduced in TAK1-deficient mouse B cells [Sato S et al 2005].
Although there are no experimental data showing a TAK1 functional role in chicken innate immune response, its kinase activity was demonstrated to be essential for BCR (B cell antigen receptor)-mediated IKK and JNK activation in chicken DT40 B cells [Shinohara H et al 2005]. When BCR-mediated NF-kappaB activation was abolished, JNK phosphorylation was completely abolished, while ERK was activated normally in a TAK1-deficient chicken DT40 B cell line.
Thus, TAK1 is believed to activate the IKK complex that leads to NF-kappaB activation. Also TAK1 phosphorylates members of the MAP kinase kinase family, MKK4, MKK3 and MKK6, which subsequently activate JNK and p38. ERK is also activated in response to TLR ligands through the activation of MEK1 and MEK2, although an upstream kinase activating MEK1 and MEK2 in TLR signaling remains unknown.
Where:
  p-IRAK2: pUb_oligo TRAF6 : phospho TAK1 :TAB1 : TAB2/TAB3 : K63linked free pUb chain = complex of 2 chicken TAB2/TAB3, 2 free K63_polyubiquitin chain, 2 phosphorylated TAK1 (MAP3K7), 2 TAB1 (RCJMB04_15c17), oligo pUb-TRAF6 : p-IRAK2
  phosphorylated TAK1 (MAP3K7): with 2 x O-phospho-L-threonine
Evidence (PubMed): 16260493, 11460167, 16301747, 16186825, 15145317, 17496917
Next: step 8

Reaction 8: Activated TAK1 leaves endosome membrane
Inputs: p-IRAK2: pUb_oligo TRAF6 : phospho TAK1 :TAB1 : TAB2/TAB3 : K63linked free pUb chain [endosome membrane]
Outputs: p-IRAK2: pUb_oligo TRAF6 : phospho TAK1 :TAB1 : TAB2/TAB3 : K63linked free pUb chain [cytosol]
It's believed that TAK1 dissociates from the membrane in to cytosol where it regulates NF-kB and MAPKs activation.
Evidence (PubMed): 17218788, 19898473, 12609980

Genes (sub-pathways included) (41): CHUK, DUSP14, DUSP16, DUSP3, DUSP4, DUSP5, DUSP8, ENSGALP00000020155, JUN, MAP2K2, MAP2K4, MAP3K7, MAP3K7IP3, MAPK10, MAPK12, MAPK13, MAPK14, MAPK3, MAPK8, MAPK9, MAPKAPK2, MAPKAPK3, MKP1, MKP3, MYD88, NFKB1, NFKBIA, RCJMB04_15c17, RCJMB04_17b10, RCJMB04_18i8, RCJMB04_19d10, RCJMB04_21a21, RCJMB04_25f21, RCJMB04_29d24, RCJMB04_29g15, RCJMB04_8f10, RELA, RPS27A, TRAF6, UBA52, UBB